Caption: Schematic representation of FLO-induced cytotoxicity in L cells. The exposure of FLO inhibited mitoribosome and lead to mitochondrial dysfunction and structural alterations. Subsequently, cellular ATP biosynthesis was decreased and induced AMPK phosphorylation. The phosphorylated AMPK inhibited the phosphorylation of mTOR and p70S6K, which inhibited cell growth and proliferation. The activation of AMPK/mTOR/p70S6K pathway and inhibition of cell proliferation could be partly reversed by the AMPK inhibitor compound C. The damaged mitochondria also generated more harmful ROS, which elevated the levels of p53 and p21, and contributed to cell cycle arrest and cell proliferation inhibition. The elevation of p53 was also speculated inhibited recruitment of Parkin to the damaged mitochondria and further impaired mitophagy, which caused damaged mitochondria accumulation and induced cellular senescence. The expression of p53, inhibition of Parkin recruitment, accumulation of damaged mitochondria and inhibition of cell proliferation could be partly reversed by the ROS scavenger NAC.
Paper: Florfenicol-induced Mitochondrial Dysfunction Suppresses Cell Proliferation and Autophagy in Fibroblasts. Dongfang Hu, et al. Sci Rep. 2017;7:13554. PMC5648778, F6
Pathway figure: FLO-induced cytotoxicity in L cells
